LAMA1: pathway-derived functional interactions
Reactome functional interaction network. Organism: Homo sapiens.

LAMA1 acts on [catalysis, same complex] FYN.
LAMA1 is acted on by [catalysis, same complex, shared input] PTK2, PTK2B.
LAMA1 is functionally linked, without direction, to [same complex, shared input] ACTB, ACTBL2, ACTG1, ACTN1, ACTN2, ACTN4, AGRN, CAV1, COL18A1, DAG1, DMBT1, DMD, DTNA, DTNB, FLNA, FLNB, GPC1, HSPG2, ITGA1, ITGA10, ITGA11, ITGA2, ITGA2B, ITGA3, ITGA4, ITGA5, ITGA6, ITGA7, ITGA8, ITGA9, ITGAD, ITGAE, ITGAL, ITGAM, ITGAV, ITGAX, ITGB1, ITGB2, ITGB4, ITGB5, ITGB6, ITGB7, ITGB8, ITGBL1, L1CAM, NID1, NID2, NTN4, SDC2, SDC4, SGCA, SGCB, SGCD, SGCE, SGCG, SGCZ, SNTA1, SNTB1, SNTB2, SNTG2, SSPN, UTRN, VCL.
LAMA1 is functionally linked, without direction, to [same complex] COL10A1, COL11A1, COL11A2, COL12A1, COL13A1, COL14A1, COL15A1, COL16A1, COL17A1, COL1A1, COL1A2, COL20A1, COL27A1, COL2A1, COL3A1, COL4A1, COL4A2, COL4A3, COL4A4, COL4A5, COL4A6, COL5A1, COL5A2, COL5A3, COL6A1, COL6A2, COL6A3, COL8A1, COL8A2, COL9A1, COL9A2, COL9A3, FN1, LAMB1, LAMB2, LAMC1.
LAMA1 is functionally linked, without direction, to [shared input] LIMS1, PARVA, PARVB.